Relations of Homo sapiens HNRNPK in PhosphoSitePlus, through Pathway Commons

HNRNPK has its phosphorylation controlled by AURKA [PMID 16964243, 17446864, 17924679, 18452278, 19276368, 19351860 and 29 more]; CDK1 [PMID 11259409, 16964243, 17446864, 17924679, 18187866, 18212344 and 51 more]; CDK2 [PMID 11231586, 11259409, 15302935, 16083285, 16564677, 16674116 and 79 more]; MAPK1 [PMID 11231586, 11259409, 15302935, 16083285, 16564677, 16674116 and 63 more]; MAPK3 [PMID 11231586, 11259409, 15302935, 16083285, 16564677, 16674116 and 63 more]; MAPK8 [PMID 11231586, 11259409, 16964243, 17446864, 17924679, 18187866 and 53 more]; PRKCD [PMID 10329716, 25104022]; SRC [PMID 12052863, 16854432, 16964243, 17360941, 18452278, 18698806 and 16 more].
HNRNPK has its state changed by PRKCD [PMID 10329716, 19747914, 25104022].